Automatic matches of the figure's words to Homo sapiens gene names (unchecked): DLL4, TH, APC

Caption: Delta-like ligand 4 (DLL4) and Jagged1 exert different effects on Th subsets differentiation. Whilst Jagged1 promotes Th2-mediated allergic inflammation in the lung, DLL4 signaling induces Tregs as the endogenous regulatory pathway, contributing to resolution of the allergic inflammation.
Paper: Multi-Faceted Notch in Allergic Airway Inflammation. Miao-Tzu Huang, et al. Int J Mol Sci. 2019 Jul;20(14):3508. PMC6678794, F1
Pathway figure: Delta-like ligand 4 (DLL4) and Jagged1 exert different effects on Th subsets differentiation
